MNXR102813: Phosphatidylinositol-4-phosphate 4-phosphatase (C18:1,C18:2)

Reaction: 1-Phosphatidyl-1D-myo-inositol 4-phosphate (homo sapiens, C18:1, C18:2) (MNXM146437) + H2O (WATER) = Phosphatidylinositol (homo sapiens, C18:1, C18:2) (MNXM147263) + phosphate (MNXM9)
Not balanced or not checked.

The same reaction in each source database:
- BiGG PI4PP_18_1_18_2 (Phosphatidylinositol-4-phosphate 4-phosphatase (C18:1,C18:2)): Phosphate + Phosphatidylinositol (homo sapiens, C18:1, C18:2) = H2O H2O + 1-Phosphatidyl-1D-myo-inositol 4-phosphate (homo sapiens, C18:1, C18:2)
